Isopentenyl diphosphate biosynthesis via DXP pathway in Mycobacterium leprae (strain Br4923)

Class: Isoprenoid biosynthesis

Sub-pathway: isopentenyl diphosphate from 1-deoxy-D-xylulose 5-phosphate
Step 1 of 6: 1-deoxy-D-xylulose 5-phosphate reductoisomerase, gene dxr (MLBr01583), UniProt B8ZRU7, EC 1.1.1.267
  1-deoxy-D-xylulose 5-phosphate + NADPH + H(+) => 2-C-methyl-D-erythritol 4-phosphate + NADP(+) [RHEA:13717]
  Cofactors: Mg(2+), Mn(2+)
  Evidence for the pathway: by sequence model
Step 2 of 6: 2-C-methyl-D-erythritol 4-phosphate cytidylyltransferase, gene ispD (MLBr00321), UniProt B8ZUA7, EC 2.7.7.60
  2-C-methyl-D-erythritol 4-phosphate + CTP + H(+) = 4-CDP-2-C-methyl-D-erythritol + diphosphate [RHEA:13429]
  Function: Catalyzes the formation of 4-diphosphocytidyl-2-C-methyl-D-erythritol from CTP and 2-C-methyl-D-erythritol 4-phosphate (MEP).
  Evidence for the pathway: by sequence model
Step 3 of 6: 4-diphosphocytidyl-2-C-methyl-D-erythritol kinase, gene ispE (MLBr00242), UniProt B8ZU60, EC 2.7.1.148
  4-CDP-2-C-methyl-D-erythritol + ATP = 4-CDP-2-C-methyl-D-erythritol 2-phosphate + ADP + H(+) [RHEA:18437]
  Function: Catalyzes the phosphorylation of the position 2 hydroxy group of 4-diphosphocytidyl-2C-methyl-D-erythritol.
  Evidence for the pathway: by sequence model
Step 4 of 6: 2-C-methyl-D-erythritol 2,4-cyclodiphosphate synthase, gene ispF (MLBr00322), UniProt B8ZUA8, EC 4.6.1.12
  4-CDP-2-C-methyl-D-erythritol 2-phosphate = 2-C-methyl-D-erythritol 2,4-cyclic diphosphate + CMP [RHEA:23864]
  Cofactors: a divalent metal cation
  Evidence for the pathway: by sequence model
Step 5 of 6: 4-hydroxy-3-methylbut-2-en-1-yl diphosphate synthase (flavodoxin), gene ispG (MLBr01581), UniProt B8ZRU5, EC 1.17.7.3
  (2E)-4-hydroxy-3-methylbut-2-enyl diphosphate + oxidized [flavodoxin] + H2O + 2 H(+) = 2-C-methyl-D-erythritol 2,4-cyclic diphosphate + reduced [flavodoxin] [RHEA:43604]
  Cofactors: [4Fe-4S] cluster
  Function: Converts 2C-methyl-D-erythritol 2,4-cyclodiphosphate (ME-2,4cPP) into 1-hydroxy-2-methyl-2-(E)-butenyl 4-diphosphate.
  Evidence for the pathway: by sequence model
